FOXK2: pathway-derived functional interactions
Reactome functional interaction network. Organism: Homo sapiens.

FOXK2 is acted on by [expression control] SREBF1.
FOXK2 is functionally linked, without direction, to [same complex, shared input] BAP1.
FOXK2 is functionally linked, without direction, to [same complex] ASXL1, ASXL2, HCFC1, KDM1B, MBD5, MBD6, OGT, YY1.